Candidate Homo sapiens genes, from OCR of the figure and alias matching: CYP27A1, SNAI2, PIM1, CYP2J2, VDR, DBP

Caption: Overview of the vitamin D metabolic pathway. Vitamin D3 is obtained from the diet or by photoconversion in the skin. It is converted to its active form, 1,25-dihydoxyvitamin D3 or calcitriol, by two consecutive hydroxylation steps, first in the liver and then in the kidneys. Calcitriol travels to its target organs (bones, intestines, kidneys) bound to vitamin D binding protein (DBP). It mediates its biological effects by activating the vitamin D receptor (VDR), which in turn modulates the expression of several genes involved in calcium homeostasis. Genes identified in the whole-genome scan are highlighted in red.
Paper: Gene Mapping and Gene-Set Analysis for Milk Fever Incidence in Holstein Dairy Cattle. Hendyel A. Pacheco, et al. Front Genet. 2018;9:465. PMC6192420, F2
Pathway figure: Overview of the vitamin D metabolic pathway
